Lipid IV(A) biosynthesis in Francisella tularensis subsp. holarctica (strain FTNF002-00 / FTA)

Class: Glycolipid biosynthesis

Sub-pathway: lipid IV(A) from (3R)-3-hydroxytetradecanoyl-[acyl-carrier-protein] and UDP-N-acetyl-alpha-D-glucosamine
Step 2 of 6: UDP-3-O-acyl-N-acetylglucosamine deacetylase, gene lpxC (FTA_2013), UniProt A7NET5, EC 3.5.1.108
  a UDP-3-O-[(3R)-3-hydroxyacyl]-N-acetyl-alpha-D-glucosamine + H2O = a UDP-3-O-[(3R)-3-hydroxyacyl]-alpha-D-glucosamine + acetate [RHEA:67816]
  Cofactors: Zn(2+)
  Function: Catalyzes the hydrolysis of UDP-3-O-myristoyl-N-acetylglucosamine to form UDP-3-O-myristoylglucosamine and acetate, the committed step in lipid A biosynthesis.
  Evidence for the pathway: by sequence model
Step 6 of 6: Tetraacyldisaccharide 4'-kinase, gene lpxK (FTA_1764), UniProt A7NE36, EC 2.7.1.130
  a lipid A disaccharide + ATP = a lipid IVA + ADP + H(+) [RHEA:67840]
  Evidence for the pathway: by sequence model
